Organism: Homo sapiens
Source: CORUM
Purification: interaction detection method
Reference: PMID 9883723

Subunits (3):
- ARTN (artemin): Artemin
- GFRA3 (GDNF family receptor alpha 3): GDNF family receptor alpha-3
- RET (ret proto-oncogene): Proto-oncogene tyrosine-protein kinase receptor Ret

Complex: ARTN-GFRA3-RET comples
Functions: nervous system development
